A drug

## Properties
* Component: Doxecitine, Doxribtimine

## Efficacy
* Methabolic disease therapeutic agent

The drug described above: Doxecitine and doxribtimine
KEGG drug D13205
Also called: Kygevvi (TN)

## Classification
* Anatomical Therapeutic Chemical (ATC) classification > A ALIMENTARY TRACT AND METABOLISM > A16 OTHER ALIMENTARY TRACT AND METABOLISM PRODUCTS > A16A OTHER ALIMENTARY TRACT AND METABOLISM PRODUCTS > A16AX Various alimentary tract and metabolism products > A16AX29 Doxecitine and doxribtimine
* New drug approvals in the USA [br08319.html] > New molecular entities and new therapeutic biological products
* New drug approvals in Europe [br08329.html] > European public assessment reports (EPAR) authorised medicine
* New drug approvals in the USA, Europe and Japan [br08328.html] > Approval dates by FDA, EMA and PMDA
* Pharmacogenomic biomarkers [br08341.html] > Germline mutations in genetic disorder treatments

## Comment
* Treatment of thymidine kinase 2 deficiency (TK2d)
* ATC code: A16AX29
* Product: D13205<US>

## Cross-references
* PubChem: 522705655
